# integrin, alpha L subunit (antigen CD11A (p180), lymphocyte function-associated antigen 1; alpha polypeptide)
Class: catalytic receptor
Family: Integrins
Genes: human ITGAL; mouse Itgal; rat Itgal

Ligands:
- Approved drug: lifitegrast (antagonist, inhibition; human; PMID 24900456)
- Approved drug: efalizumab (antibody, binding, selective; pKd 11.4; human)
- rovelizumab (antibody, binding, selective; human; PMID 9784282, 11140880)
- BI-1950 (inhibitor, binding; pKd 8.1; human)
- BIRT 377 (inhibitor, binding; pKd 7.6; human; PMID 10553036)